Pathway figure: Modulatory effects of 6-Gingerol on erythrocyte deformability and morphology following lower extremity skeletal muscle ischemia-reperfusion injury in rats
Paper: Modulatory effects of 6-Gingerol on erythrocyte deformability and morphology following lower extremity skeletal muscle ischemia-reperfusion injury in rats. Tayfun Özdem, et al. Sci Rep. 2026;16(NA). PMC12890933, F3

Caption: Proposed mechanistic pathway of 6-Gingerol protection against ischemia-reperfusion-induced erythrocyte dysfunction
